ModelSEED model template for human. Each reaction is followed by the functional roles that bring it into a model.

NADH + O2 + H+ + Ethylenzene <=> NAD + cis-1,2-Dihydro-3-ethylcatechol (rxn03740; conditional)
NAD + cis-1,2-Dihydro-3-ethylcatechol <=> NADH + H+ + 3-Ethylcatechol (rxn03624; conditional)
O2 + 3-Ethylcatechol <=> H+ + 2-Hydroxy-6-oxo-octa-2,4-dienoate (rxn03716; gapfilling)
H2O + 2-Hydroxy-6-oxo-octa-2,4-dienoate <=> H+ + Propionate + Oxopent-4-enoate (rxn03667; conditional)
ATP + CoA + Benzoyl acetate <=> PPi + AMP + Benzoyl acetyl-CoA (rxn03752; conditional)
CoA + Benzoyl acetyl-CoA <=> Acetyl-CoA + Benzoyl-CoA (rxn03796; conditional)
CO2 + Acetophenone <=> H+ + Benzoyl acetate (rxn03753; conditional)
O2 + 2 Acetophenone <=> 2 2-Hydroxyacetophenone (rxn03727; conditional)
NADH + O2 + H+ + Ethylenzene <=> H2O + NAD + (S)-1-Phenylethanol (rxn11656; conditional)
NADH + O2 + H+ + (S)-1-Phenylethanol <=> 2 H2O + NAD + Acetophenone (rxn11657; conditional)

These steps belong to the pathway Ethylbenzene degradation.